UDP-2,3-diacetamido-2,3-dideoxy-α-D-mannuronate biosynthesis (MetaCyc pathway)

5 reactions in ModelSEED biochemistry, ordered through shared intermediates.

1. H2O + 2 NAD + UDP-N-acetylglucosamine <=> 2 NADH + 3 H+ + UDP-N-acetyl-D-glucosaminouronate
  UDP-N-acetyl-D-glucosamine:NAD+ 6-oxidoreductase, rxn00298; EC 1.1.1.136
2. NAD + UDP-N-acetyl-D-glucosaminouronate <=> NADH + H+ + UDP-2-acetamido-2-deoxy-alpha-D-ribo-hex-3-uluronate
  UDP-N-acetyl-2-amino-2-deoxy-alpha-D-glucuronate:NAD+ 3-oxidoreductase, rxn40032; EC 1.1.1.335; dG'0 2.2 +/- 0.4 kcal/mol (eQuilibrator)
3. L-Glutamate + UDP-2-acetamido-2-deoxy-alpha-D-ribo-hex-3-uluronate <=> 2-Oxoglutarate + UDP-2-acetamido-3-amino-2,3-dideoxy-alpha-D-glucuronate
  UDP-2-acetamido-3-amino-2,3-dideoxy-alpha-D-glucuronate:2-oxoglutarate aminotransferase, rxn40033; EC 2.6.1.98; dG'0 7.0 +/- 0.6 kcal/mol (eQuilibrator)
4. Acetyl-CoA + UDP-2-acetamido-3-amino-2,3-dideoxy-alpha-D-glucuronate <=> CoA + H+ + UDP-2,3-diacetamido-2,3-dideoxy-alpha-D-glucuronate
  acetyl-CoA:UDP-2-acetamido-3-amino-2,3-dideoxy-alpha-D-glucuronate 3-N-acetyltransferase, rxn40004; EC 2.3.1.201; dG'0 -5.0 +/- 0.6 kcal/mol (eQuilibrator)
5. UDP-2,3-diacetamido-2,3-dideoxy-alpha-D-glucuronate <=> UDP-2,3-diacetamido-2,3-dideoxy-alpha-D-mannuronate
  2,3-diacetamido-2,3-dideoxy-alpha-D-glucuronate 2-epimerase, rxn16442; EC 5.1.3.23; dG'0 0.0 +/- 0.0 kcal/mol (eQuilibrator)

Classes: UDP-sugar Biosynthesis; Sugar Nucleotide Biosynthesis; Sugar Biosynthesis; Carbohydrate Biosynthesis

Contained in: superpathway of UDP-N-acetylglucosamine-derived O-antigen building blocks biosynthesis